pax8 (ZFIN:ZDB-GENE-001030-3)
GO-CAM causal activity model. Organism: Danio rerio.

Annotated activities:
- pax8 acts causally upstream of or within peripheral nervous system development [genetic interaction: PMID 21215261]
- pax8 acts causally upstream of or within otic placode formation [mutant phenotype: PMID 21215261]
- pax8 acts causally upstream of or within anterior/posterior pattern specification involved in pronephros development [genetic interaction: PMID 23160512]